methane monooxygenase (soluble)
Rhea reaction RHEA:13641

Enzyme classification: EC 1.14.13.25, methane monooxygenase (soluble)
Equation: methane + NADPH + O2 + H(+) = methanol + NADP(+) + H2O
Left side:
- methane: CHEBI:16183; formula CH4, charge 0; SMILES C
- NADPH [NADPH(4−)]: CHEBI:57783; formula C21H26N7O17P3, charge -4; SMILES NC(=O)C1=CN([C@@H]2O[C@H](COP(=O)([O-])OP(=O)([O-])OC[C@H]3O[C@@H](n4cnc5c(N)ncnc54)[C@H](OP(=O)([O-])[O-])[C@@H]3O)[C@@H](O)[C@H]2O)C=CC1
- O2 [dioxygen]: CHEBI:15379; formula O2, charge 0; SMILES O=O
- H(+) [hydron]: CHEBI:15378; formula H, charge 1; SMILES [H+]
Right side:
- methanol: CHEBI:17790; formula CH4O, charge 0; SMILES CO
- NADP(+) [NADP(3−)]: CHEBI:58349; formula C21H25N7O17P3, charge -3; SMILES NC(=O)c1ccc[n+]([C@@H]2O[C@H](COP(=O)([O-])OP(=O)([O-])OC[C@H]3O[C@@H](n4cnc5c(N)ncnc54)[C@H](OP(=O)([O-])[O-])[C@@H]3O)[C@@H](O)[C@H]2O)c1
- H2O [water]: CHEBI:15377; formula H2O, charge 0; SMILES O
Reaction SMILES (left to right): [H]C([H])([H])[H].NC(=O)C1=CN([C@@H]2O[C@H](COP(=O)([O-])OP(=O)([O-])OC[C@H]3O[C@@H](N4C=NC5=C4N=CN=C5N)[C@H](OP(=O)([O-])[O-])[C@@H]3O)[C@@H](O)[C@H]2O)C=CC1.O=O.[H+]>>CO.NC(=O)C1=CC=C[N+]([C@@H]2O[C@H](COP(=O)([O-])OP(=O)([O-])OC[C@H]3O[C@@H](N4C=NC5=C4N=CN=C5N)[C@H](OP(=O)([O-])[O-])[C@@H]3O)[C@@H](O)[C@H]2O)=C1.[H]O[H]
Status: approved, chemically balanced.
Gene Ontology function: GO:0015049 methane monooxygenase [NAD(P)H] activity
Cross-references: MetaCyc METHANE-MONOOXYGENASE-RXN; KEGG R01143

Enzymes curated in Swiss-Prot (8 proteins, 2 organisms):
- Methylococcus capsulatus (strain ATCC 33009 / NCIMB 11132 / Bath): mmoZ, Methane monooxygenase component A gamma chain (P11987); mmoY, Methane monooxygenase component A beta chain (P18798); mmoC, Methane monooxygenase component C (P22868); mmoX, Methane monooxygenase component A alpha chain (P22869)
- Methylosinus trichosporium: mmoX, Methane monooxygenase component A alpha chain (P27353); mmoY, Methane monooxygenase component A beta chain (P27354); mmoZ, Methane monooxygenase component A gamma chain (P27355); mmoC, Methane monooxygenase component C (Q53563)

Literature: PMID:572296, PMID:6870854, PMID:15544, PMID:411486, PMID:11456616
